beta-D-fructose 1-phosphate + H2O = D-fructose + phosphate
Rhea reaction RHEA:35603

Participants:
- beta-D-fructose 1-phosphate [β-D-fructofuranose 1-phosphate(2−)]: CHEBI:138881; formula C6H11O9P, charge -2; SMILES O=P([O-])([O-])OC[C@@]1(O)O[C@H](CO)[C@@H](O)[C@@H]1O
- H2O [water]: CHEBI:15377; formula H2O, charge 0; SMILES O
- D-fructose [D-fructofuranose]: CHEBI:37721; formula C6H12O6, charge 0; SMILES OC[C@H]1OC(O)(CO)[C@@H](O)[C@@H]1O
- phosphate [hydrogenphosphate]: CHEBI:43474; formula HO4P, charge -2; SMILES O=P([O-])([O-])O
Reaction SMILES (left to right): O=P([O-])([O-])OC[C@@]1(O)O[C@H](CO)[C@@H](O)[C@@H]1O.[H]O[H]>>OC[C@H]1OC(O)(CO)[C@@H](O)[C@@H]1O.O=P([O-])([O-])O
Status: approved, chemically balanced.
Gene Ontology function: GO:0103026 fructose-1-phosphatase activity
Cross-references: EcoCyc RXN0-5186; MetaCyc RXN0-5186; KEGG R08548

Enzymes curated in Swiss-Prot (20 proteins, 14 organisms):
- Arabidopsis thaliana (Mouse-ear cress): SGPP, 2-deoxyglucose-6-phosphatase (Q9ZVJ5; physiological direction left-to-right; experimental; PMID:23179445)
- Homo sapiens (Human): IMPA1, Inositol monophosphatase 1 (P29218; physiological direction left-to-right; experimental; PMID:17068342); DCPH1, Damage-control phosphatase 1 (Q9H993; experimental; PMID:32682077)
- Saccharomyces cerevisiae (strain ATCC 204508 / S288c) (Baker's yeast): YMR027W, Damage-control phosphatase YMR027W (Q04371; experimental; PMID:27322068)
- Bos taurus (Bovine): DCPH1, Damage-control phosphatase 1 (A3KMX8; by similarity); IMPA1, Inositol monophosphatase 1 (P20456; physiological direction left-to-right; by similarity)
- Danio rerio (Zebrafish) (Brachydanio rerio): dcph1, Damage-control phosphatase 1 (Q58EM4; by similarity)
- Macaca fascicularis (Crab-eating macaque) (Cynomolgus monkey): DCPH1, Damage-control phosphatase 1 (Q4R526; by similarity)
- Mus musculus (Mouse): Dcph1, Damage-control phosphatase 1 (A6H630; by similarity); Impa1, Inositol monophosphatase 1 (O55023; physiological direction left-to-right; by similarity)
- Pimpla hypochondriaca (Parasitoid wasp): vpr2, Damage-control phosphatase 1 (Q8MMH3; by similarity)
- Pongo abelii (Sumatran orangutan) (Pongo pygmaeus abelii): IMPA1, Inositol monophosphatase 1 (Q5R4X0; physiological direction left-to-right; by similarity)
- Rattus norvegicus (Rat): Impa1, Inositol monophosphatase 1 (P97697; physiological direction left-to-right; by similarity); Dcph1, Damage-control phosphatase 1 (Q6AYT5; by similarity)
- Schizosaccharomyces pombe (strain 972 / ATCC 24843) (Fission yeast): SPCC1393.13, Damage-control phosphatase SPCC1393.13 (O94725; by similarity); SPAC806.04c, Damage-control phosphatase SPAC806.04c (Q9UT55; by similarity)
- Sus scrofa (Pig): IMPA1, Inositol monophosphatase 1 (O77591; physiological direction left-to-right; by similarity)
- Xenopus laevis (African clawed frog): impa1, Inositol monophosphatase 1 (P29219; physiological direction left-to-right; by similarity); dcph1, Damage-control phosphatase 1 (Q6AXB1; by similarity)
- Xenopus tropicalis (Western clawed frog) (Silurana tropicalis): dcph1, Damage-control phosphatase 1 (Q6DJA3; by similarity)

Literature: PMID:27322068
